Specific ergosterol biosynthetic pathway and related enzymes are shown
Quantitative Proteomic Profiling of Fungal Growth, Development, and Ochratoxin A Production in Aspergillus ochraceus on High- and Low-NaCl Cultures. Yan Wang, et al. Toxins (Basel). 2021 Jan;13(1):51. PMC7828334, F7

Specific ergosterol biosynthetic pathway and related enzymes are shown. 20: Group A, 20 g/L NaCl addition vs. control. 70: Group B, 70 g/L NaCl addition vs. control. ↑: upregulation.

Automatic matches of the figure's words to Homo sapiens gene names (unchecked): LMAN1L, MSMO1
